Hymecromone
Rattus norvegicus, Comparative Toxicogenomics Database, MeSH D006923

Interactions in context:
- SULT1A1 protein results in increased sulfation of Hymecromone (PMID 11181495)
- UGT1A6 gene polymorphism affects the metabolism of Hymecromone (PMID 9429234)
- UGT1A6 protein results in increased metabolism of Hymecromone (PMID 9429234)
- UGT1A7 protein results in increased glucuronidation of Hymecromone (PMID 15502008)
- UGT1A8 protein results in increased glucuronidation of Hymecromone (PMID 15502008)
- UGT2B1 protein results in increased glucuronidation of Hymecromone (PMID 8302279)
- UGT2B15 protein results in increased metabolism of Hymecromone (PMID 7574722)
- UGT2B36 protein results in increased glucuronidation of Hymecromone (PMID 16006569)

Effects on cell and tissue processes:
- Hymecromone inhibits the reaction [[Carbon Tetrachloride affects cholesterol homeostasis] which results in increased abundance of Cholesterol, VLDL], in Serum (PMID 27185181)
- [Carbon Tetrachloride results in decreased glucuronosyltransferase activity] which results in decreased glucuronidation of Hymecromone, in Microsomes, Liver (PMID 32380060)
- Hymecromone inhibits the reaction [[Carbon Tetrachloride affects triglyceride homeostasis] which results in increased abundance of Triglycerides], in Serum (PMID 27185181)
